Curated chemical-gene interactions, Comparative Toxicogenomics Database
Organism: Caenorhabditis elegans

Interactions in context:
- NLG-1 protein affects the susceptibility to the compound (PMID 20083577)

Compound: Mercury Compounds (MeSH D017669)
